Npr2 mouse PMID:17728275
Organism: Mus musculus
Type: Gene Ontology causal activity model

Activities:
1. activity of Npr2 [mutant phenotype: PMID 17728275]
   part of: multicellular organism growth [PMID 17728275]

2. activity of Npr2 [mutant phenotype: PMID 17728275]
   part of: limb morphogenesis [PMID 17728275]

3. activity of Npr2 [mutant phenotype: PMID 17728275]
   part of: cartilage development [PMID 17728275]

4. activity of Npr2 [mutant phenotype: PMID 17728275]
   part of: post-anal tail morphogenesis [PMID 17728275]

5. activity of Npr2 [mutant phenotype: PMID 17728275]
   part of: growth plate cartilage development [PMID 17728275]

6. activity of Npr2 [mutant phenotype: PMID 17728275]
   part of: chondrocyte proliferation [PMID 17728275]

7. activity of Npr2 [mutant phenotype: PMID 17728275]
   part of: chondrocyte differentiation [PMID 17728275]

8. activity of Npr2 [mutant phenotype: PMID 17728275]
   part of: endochondral ossification [PMID 17728275]

Gene products: Npr2